Data on one enzyme class from the literature (BRENDA)

Helliwell, C.A.; Chandler, P.M.; Poole, A.; Dennis, E.S.; Peacock, W.J. The CYP88A cytochrome P450, ent-kaurenoic acid oxidase, catalyzes three steps of the gibberellin biosynthesis pathway (2001), Proc. Natl. Acad. Sci. USA, 98, 2065-2070.
Organisms: Arabidopsis thaliana, Zea mays, Hordeum vulgare
Natural substrates and products: ent-7alpha-hydroxykaur-16-en-19-oate + [reduced NADPH-hemoprotein reductase] + O2 -> gibberellin A12 aldehyde + [oxidized NADPH-hemoprotein reductase] + H2O (the enzyme catalyzes the three steps of the gibberellin biosynthetic pathway from ent-kaurenoic acid to gibberellin A12) [Zea mays, Arabidopsis thaliana, Hordeum vulgare]; ent-kaur-16-en-19-oate + [reduced NADPH-hemoprotein reductase] + O2 -> ent-7alpha-hydroxykaur-16-en-19-oate + [oxidized NADPH-hemoprotein reductase] + H2O (the enzyme catalyzes the three steps of the gibberellin biosynthetic pathway from ent-kaurenoic acid to gibberellin A12) [Zea mays, Arabidopsis thaliana, Hordeum vulgare]; gibberellin A12 aldehyde + [reduced NADPH-hemoprotein reductase] + O2 -> gibberellin A12 + [oxidized NADPH-hemoprotein reductase] + H2O (the enzyme catalyzes the three steps of the gibberellin biosynthetic pathway from ent-kaurenoic acid to gibberellin A12) [Zea mays, Arabidopsis thaliana, Hordeum vulgare]
Cofactors: cytochrome P450 (cytochrome P450 protein) [Zea mays, Hordeum vulgare]
Cloning: expression in yeast [Zea mays, Hordeum vulgare]

Davidson, S.E.; Elliott, R.C.; Helliwell, C.A.; Poole, A.T.; Reid, J.B. The pea gene NA encodes ent-kaurenoic acid oxidase (2003), Plant Physiol., 131, 335-344.
Organisms: Pisum sativum
Natural substrates and products: ent-7alpha-hydroxykaur-16-en-19-oate + [reduced NADPH-hemoprotein reductase] + O2 -> gibberellin A12 aldehyde + [oxidized NADPH-hemoprotein reductase] + H2O; ent-kaur-16-en-19-oate + [reduced NADPH-hemoprotein reductase] + O2 -> ent-7alpha-hydroxykaur-16-en-19-oate + [oxidized NADPH-hemoprotein reductase] + H2O; gibberellin A12 aldehyde + [reduced NADPH-hemoprotein reductase] + O2 -> gibberellin A12 + [oxidized NADPH-hemoprotein reductase] + H2O (the enzyme catalyzes the three steps of the gibberellin biosynthetic pathway from ent-kaurenoic acid to gibberellin A12)
Substrates and products: ent-7alpha-hydroxykaur-16-en-19-oate + [reduced NADPH-hemoprotein reductase] + O2 -> gibberellin A12 aldehyde + [oxidized NADPH-hemoprotein reductase] + H2O (the enzyme catalyzes the three steps of the gibberellin biosynthetic pathway from ent-kaurenoic acid to gibberellin A12); ent-kaur-16-en-19-oate + [reduced NADPH-hemoprotein reductase] + O2 -> ent-7alpha-hydroxykaur-16-en-19-oate + [oxidized NADPH-hemoprotein reductase] + H2O (the enzyme catalyzes the three steps of the gibberellin biosynthetic pathway from ent-kaurenoic acid to gibberellin A12)
Cofactors: cytochrome P450 (cytochrome P450 protein)
Source tissue: apical bud (expression of the gene PsKAO1); leaf (expression of the gene PsKAO1); pod (expression of the gene PsKAO1); root (expression of the gene PsKAO1); seed (developing, expression of the gene PsKAO1, the gene PsKAO1 is expressed only in seed)
Cloning: both genes PsKAO1 and PsKAO2 encode the ent-kaurenoic acid oxidase, expression in Saccharomyces cerevisiae

Sakamoto, T.; Miura, K.; Itoh, H.; Tatsumi, T.; Ueguchi-Tanaka, M.; Ishiyama, K.; Kobayashi, M.; Agrawal, G.K.; Takeda, S.; Abe, K.; Miyao, A.; Hirochika, H.; Kitano, H.; Ashikari, M.; Matsuoka, M. An overview of gibberellin metabolism enzyme genes and their related mutants in rice (2004), Plant Physiol., 134, 1642-1653.
Organisms: Oryza sativa
Natural substrates and products: ent-7alpha-hydroxykaur-16-en-19-oate + [reduced NADPH-hemoprotein reductase] + O2 -> gibberellin A12 aldehyde + [oxidized NADPH-hemoprotein reductase] + H2O; ent-kaur-16-en-19-oate + [reduced NADPH-hemoprotein reductase] + O2 -> ent-7alpha-hydroxykaur-16-en-19-oate + [oxidized NADPH-hemoprotein reductase] + H2O; gibberellin A12 aldehyde + [reduced NADPH-hemoprotein reductase] + O2 -> gibberellin A12 + [oxidized NADPH-hemoprotein reductase] + H2O
Cofactors: cytochrome P450
Localisation: membrane
Source tissue: leaf; root; shoot; stem

Sawada, Y.; Katsumata, T.; Kitamura, J.; Kawaide, H.; Nakajima, M.; Asami, T.; Nakaminami, K.; Kurahashi, T.; Mitsuhashi, W.; Inoue, Y.; Toyomasu, T. Germination of photoblastic lettuce seeds is regulated via the control of endogenous physiologically active gibberellin content, rather than of gibberellin responsiveness (2008), J. Exp. Bot., 59, 3383-3393.
Organisms: Lactuca sativa
Natural substrates and products: the enzyme is involved in the biosynthetic pathway and metabolism of gibberellins, gibberellin mediates the control of seed germination by phytochrome mainly via the control of the endogenous content of bioactive gibberellic acid, rather than the control of gibberellic acid responsiveness, gibberellin metabolism and signalling in lettuce seed, overview
Source tissue: seed; seedling
Cloning: gene LsKAO, DNA and amino acid sequence determination and analysis, quantitative PCR expression analysis, expression in Pichia pastoris

Khlestkina, E.; Kumar, U.; R๖der, M. Ent-kaurenoic acid oxidase genes in wheat (2009), Mol. Breed., 25, 251-258.
Organisms: Aegilops tauschii, Triticum aestivum, Triticum urartu
Natural substrates and products: ent-kaur-16-en-19-oate + [reduced NADPH-hemoprotein reductase] + O2 -> ent-7alpha-hydroxykaur-16-en-19-oate + [oxidized NADPH-hemoprotein reductase] + H2O [Triticum urartu, Aegilops tauschii, Triticum aestivum]
Function: metabolism (catalyzes three steps in the gibberellin biosynthesis pathway) [Triticum urartu, Aegilops tauschii, Triticum aestivum]
Cloning: PCR-amplification [Triticum urartu, Aegilops tauschii, Triticum aestivum]

Yang, Y.; Chen, K. Molecular evolution of the ent-kaurenoic acid oxidase gene in Oryzeae (2012), Genet. Mol. Biol., 35, 448-454.
Organisms: Chikusichloa aquatica, Ehrharta erecta, Leersia tisserantii, Luziola fluitans, Oryza brachyantha, Oryza meridionalis, Oryza meyeriana var. granulata, Oryza officinalis, Oryza punctata, Oryza sativa, Rhynchoryza subulata

Cho, S.H.; Kang, K.; Lee, S.H.; Lee, I.J.; Paek, N.C. OsWOX3A is involved in negative feedback regulation of the gibberellic acid biosynthetic pathway in rice (Oryza sativa) (2016), J. Exp. Bot., 67, 1677-1687 .
Organisms: Oryza sativa Japonica Group
Natural substrates and products: ent-kaur-16-en-19-oate + 3 [reduced NADPH-hemoprotein reductase] + 3 O2; comment, then products: overall reaction gibberellin A12 + 3 [oxidized NADPH-hemoprotein reductase] + 4 H2O
Substrates and products: ent-kaur-16-en-19-oate + 3 [reduced NADPH-hemoprotein reductase] + 3 O2 overall reaction; products: gibberellin A12 + 3 [oxidized NADPH-hemoprotein reductase] + 4 H2O
Cofactors: cytochrome P-450; NADPH-hemoprotein reductase A flavoprotein containing both FMN and FAD. This enzyme catalyses the transfer of electrons from NADPH, an obligatory two-electron donor, to microsomal P-450 monooxygenases, EC 1.14.14._
Function: malfunction the rice mutant of KAO (oskao-1) has low levels of GA53, GA20, and GA1, OsWOX3A-OX downregulates KAO expression, which causes significantly reduced levels of GA53, GA20, and, finally, bioactive GA1. Quantitative analysis of gibberellic acid intermediates reveals significantly reduced levels of GA20 and bioactive GA1 in transgenic rice overexpressing OsWOX3A-OX, due to downregulation of the expression of KAO. The mutant OsWOX3A-OX exhibits severe dwarfism with very short and wide leaves, a phenotype that resembles that of gibberellic acid (GA)-deficient or GA-insensitive mutants. Loss of OsWOX3A function in narrow leaf2 (nal2) nal3 double mutants (termed nal2/3) causes pleiotropic effects, such as narrow and curly leaves, opened spikelets, narrow grains, more tillers, and fewer lateral roots, but almost normal plant height. Loss-of-function nal2/3 mutants show increased expression of KAO, changes in gibberellic acid contents are consistent with the expression levels of KAO and GA20ox2 in nal2/3 mutants; OsWOX3A acts as a transcriptional repressor, generation of transgenic rice overexpressing OsWOX3A, OsWOX3A-OX, the mutant consistently exhibits severe dwarfism with very short and wide leaves, a phenotype that resembles that of gibberellic acid (GA)-deficient or GA-insensitive mutants. OsWOX3A expression is drastically and temporarily upregulated by gibberellin GA3 and is downregulated by paclobutrazol, a blocker of gibberellic acid biosynthesis; physiological function ent-kaurenoic acid oxidase, encoded by gene KAO, is a gibberellin biosynthetic enzyme. WUSCHEL-related homeobox 3 in Oryza sativa, OsWOX3A, is a gibberellic acid-responsive gene and functions in the negative feedback regulation of the gibberellic acid biosynthetic pathway for gibberellic acid homeostasis to maintain the threshold levels of endogenous gibberellic acid intermediates throughout development. OsWOX3A interacts directly with the KAO promoter to repress KAO expression. Changes in gibberellic acid contents are consistent with the expression levels of KAO and GA20ox2 in nal2/3 mutants. OsWOX3A directly downregulates the expression of KAO as a trans-repressor or upregulates the expression of GA20ox2 as a trans-activator
Expression: OsWOX3A interacts directly with the KAO promoter to repress KAO expression. OsWOX3A interacts with a WOX-binding motif, TTAATCG, in the KAO promoter, mechanism modeling, overview. OsWOX3A is involved in the negative feedback regulation of KAO expression for gibberellic acid homeostasis (down-regulated)
Source tissue: KAO is broadly expressed in many organs and tissues
Cloning: gene KAO encoding ent-kaurenoic acid oxidase, quantitative RT-PCR enzyme expression analysis

Wang, C.; Bai, M.; Tian, Y.; Tian, W. Characterisation of two genes encoding cytochrome P450 monooxygenases involved in gibberellin biosynthesis in apple (Malus x domestica Borkh.) (2014), J. Hortic. Sci. Biotechnol., 89, 329-337 .
Organisms: Malus domestica
Natural substrates and products: ent-kaur-16-en-19-oate + 3 [reduced NADPH-hemoprotein reductase] + 3 O2; comment, then products: overall reaction gibberellin A12 + 3 [oxidized NADPH-hemoprotein reductase] + 4 H2O
Substrates and products: ent-kaur-16-en-19-oate + 3 [reduced NADPH-hemoprotein reductase] + 3 O2 overall reaction; products: gibberellin A12 + 3 [oxidized NADPH-hemoprotein reductase] + 4 H2O
Cofactors: cytochrome P-450; NADPH-hemoprotein reductase A flavoprotein containing both FMN and FAD. This enzyme catalyses the transfer of electrons from NADPH, an obligatory two-electron donor, to microsomal P-450 monooxygenases, EC 1.14.14._
Function: physiological function lower expression of the MdKAO gene is responsible for the reduced concentrations of bioactive gibberellins in the apical tissue of columnar apple stems
Source tissue: the enzyme level of MdKAO is significantly lower in the columnar parent, and in F1 progeny with the columnar phenotype, compared to standard parent and F1 progeny with the standard phenotype
Cloning: gene MdKAO, DNA and amino acid sequence determination and analysis, the sequence contains 7 introns, location on chromosome 2, quantitative real-time PCR enzyme expression analysis

Regnault, T.; Daviere, J.M.; Heintz, D.; Lange, T.; Achard, P. The gibberellin biosynthetic genes AtKAO1 and AtKAO2 have overlapping roles throughout Arabidopsis development (2014), Plant J., 80, 462-474 .
Organisms: Arabidopsis thaliana
Natural substrates and products: ent-kaur-16-en-19-oate + 3 [reduced NADPH-hemoprotein reductase] + 3 O2 -> gibberellin A12 + 3 [oxidized NADPH-hemoprotein reductase] + 4 H2O (overall reaction)
Cofactors: cytochrome P-450; NADPH-hemoprotein reductase (A flavoprotein containing both FMN and FAD. This enzyme catalyses the transfer of electrons from NADPH, an obligatory two-electron donor, to microsomal P-450 monooxygenases, EC 1.14.14._)
Function: evolution (ent-kaurenoic acid oxidase (KAO) belongs to a class of cytochrome P450 monooxygenases of the subfamily CYP88A); malfunction (kao1 and kao2 single mutants are indistinguishable from wild-type plants. By contrast, the kao1/kao2 double mutant exhibits typical non-germinating GA-dwarf phenotypes, similar to those observed in the severely gibberellic acid-deficient ga1-3 mutant. Phenotype, overview. Loss of KAO1 and KAO2 function affects seed germination and alters plant growth and reproductive development. Effects of the kao mutations on GA signaling and on feedback regulation of GA metabolism gene expression); metabolism (the enzyme is important in the gibberellin biosynthesis, pathway overview); physiological function (ent-kaurenoic acid oxidase (KAO) catalyzes the conversion of ent-kaurenoic acid (KA) to gibberellin (GA) GA12, the precursor of all gibberellins, thereby playing an important role in determining gibberellin concentration in plants, overlapping role of KAO1 and KAO2 throughout Arabidopsis development, overview)
Localisation: endoplasmic reticulum
Source tissue: cotyledon; hypocotyl; leaf; expression patterns of isozymes reveal that both genes, KAO1 and KAO2, are mainly expressed in germinating seeds and young developing organs, thus suggesting functional redundancy. The expression of KAO2 is much stronger than that of KAO1. KAO1 expression is almost exclusively restricted to the shoot apical meristem, the leaf primordia and the root meristem; expression patterns of isozymes reveal that both genes, KAO1 and KAO2, are mainly expressed in germinating seeds and young developing organs, thus suggesting functional redundancy. The expression of KAO2 is much stronger than that of KAO1. KAO2 is expressed in hypocotyl and petioles of the cotyledons, in the vegetative shoot apical meristem and leaf primordia, and in the meristematic zone of the root and lateral roots; petiole; root; seed (germinating); seedling; shoot
Variants: construction of single kao1 and double kao1/kao2 mutants, mutant gibberellin contents and phenotypes, detailed overview; construction of single kao2 and double kao1/kao2 mutants, mutant gibberellin contents and phenotypes, detailed overview
Cloning: gene KAO1, phylogenetic analysis and tree; gene KAO2, phylogenetic analysis and tree

Kai, K.; Kasa, S.; Sakamoto, M.; Aoki, N.; Watabe, G.; Yuasa, T.; Iwaya-Inoue, M.; Ishibashi, Y. Role of reactive oxygen species produced by NADPH oxidase in gibberellin biosynthesis during barley seed germination (2016), Plant Signal. Behav., 11, e1180492 .
Organisms: Hordeum vulgare
Natural substrates and products: ent-kaur-16-en-19-oate + 3 [reduced NADPH-hemoprotein reductase] + 3 O2 -> gibberellin A12 + 3 [oxidized NADPH-hemoprotein reductase] + 4 H2O (overall reaction)
Cofactors: cytochrome P-450; NADPH-hemoprotein reductase (A flavoprotein containing both FMN and FAD. This enzyme catalyses the transfer of electrons from NADPH, an obligatory two-electron donor, to microsomal P-450 monooxygenases, EC 1.14.14._)
Function: physiological function (reactive oxygen species (ROS), produced by NADPH oxidase, are involved in gibberellin biosynthesis through the regulation of ent-kaurenoic acid oxidase HvKAO1 and GA3-oxidase HvGA3ox1, relationship between ROS and gibberellin (GA) biosynthesis enzymes, overview)
Expression: down-regulated (diphenyleneiodonium reduces the expression of HvKAO1, about 20% at 1 mM); up-regulated (exogenous H2O2 promotes the expression of HvKAO1 in barley embryos)
Source tissue: embryo; seed
Cloning: gene HvKAO1, quantitative RT-PCR enzyme expression analysis

Enzyme: EC 1.14.14.107: ent-kaurenoic acid monooxygenase.
Synonyms: EC 1.14.13.79, ent-kaurenoate C-10 oxidase, ent-kaurenoate oxidase, ent-kaurenoic acid oxidase, ent-kaurenoic acid oxidase 1, gibberelin 12 synthase, HvKAO1, KAO, Kao-A1 protein, Kao-B1 protein, Kao-D1 protein, KAO1, KAO2, OsKAO, synthase, gibberellin A12
KEGG pathways: Biosynthesis of secondary metabolites; Diterpenoid biosynthesis
Helliwell 2001, Protein: KAO1 (Q9AXH9) (dwarf mutant of barley that accumulates ent-keurenoic acid in developing grains) [Hordeum vulgare]
Sakamoto 2004, Names used: OsKAO
Sawada 2008, Protein: LsKAO (B5MEX7) (cv. Grand Rapids, gene LsKAO encoding a ent-kaurenoic acid oxidase)
Khlestkina 2009, Protein: C7T4H4 (Kao fragment (Kao3), Aegilops tauschii; Tausch's goatgrass, diploid) [Aegilops tauschii]; C7T4G2, C7T4G3, C7T4G4, C7T4G6, C7T4G7, C7T4G8, C7T4G9, C7T4H1, C7T4H2 (C7T4G2: Kao-A1 fragment, Triticum aestivum cultivar Chinese spring, cultivar Opata 85, and cultivar W7984; bread wheat cultivar Chinese Spring, Opata 85, and the synthetic hexaploid cultivar W7984; C7T4G3: Kao-B1 fragment (Kao2), Triticum aestivum cultivar W7984; bread wheat synthetic hexaploid cultivar W7984; C7T4G4: Kao-D1 fragment (Kao3), Triticum aestivum cultivar W7984; bread wheat synthetic hexaploid cultivar W7984; C7T4G6: Kao-D1 fragment (Kao3), Triticum aestivum cultivar Chinese spring; bread wheat cultivar Chinese Spring; C7T4G7: Kao-A1 fragment, Triticum aestivum cultivar Prinz; bread wheat cultivar Prinz; C7T4G8: Kao-B1 fragment (Kao2), Triticum aestivum cultivar Prinz; bread wheat cultivar Prinz; C7T4G9: Kao-D1 fragment (Kao3), Triticum aestivum cultivar Prinz; bread wheat cultivar Prinz; C7T4H1: Kao-B1 fragment (Kao2), Triticum aestivum cultivar Opata 85; bread wheat cultivar Opata 85; C7T4H2: Kao-D1 fragment (Kao3), Triticum aestivum cultivar Opata 85; bread wheat cultivar Opata 85) [Triticum aestivum]; C7T4H3 (Kao fragment (Kao3), Triticum urartu; diploid) [Triticum urartu]
Khlestkina 2009, Names used: ent-kaurenoic acid oxidase [Triticum urartu, Aegilops tauschii, Triticum aestivum]; KAO [Triticum aestivum]; KAO (chromosome 7AS) [Triticum urartu]; KAO (chromosome 7DS) [Aegilops tauschii]; Kao-A1 protein ((Kao1) chromosome 7AS) [Triticum aestivum]; Kao-B1 protein ((Kao2) chromosome 4AL) [Triticum aestivum]; Kao-D1 protein ((Kao3) chromosome 7DS) [Triticum aestivum]
Yang 2012, Protein: KAO (D0PQ47) [Chikusichloa aquatica]; KAO (D0PQ50) [Ehrharta erecta]; B3SNJ7 [Leersia tisserantii]; B3SNJ5 [Oryza brachyantha]; KAO (D0PQ44) [Oryza meridionalis]; B3SNJ6 [Oryza meyeriana var. granulata]; B3SNJ3 [Oryza officinalis]; B3SNJ2 [Oryza punctata]; KAO (D0PQ37), KAO (D0PQ38) (KAO (D0PQ37): fragment; KAO (D0PQ38): fragment) [Oryza sativa]; KAO (D0PQ48) [Rhynchoryza subulata]
Cho 2016, Protein: WOX3 (Q33DK1) (cv. Dongjinbye)
Cho 2016, Names used: KAO
Wang 2014, Protein: KAO (M9R757) (cv. Fuji)
Wang 2014, Names used: KAO
Regnault 2014, Protein: KAO1 (O23051), KAO2 (Q9C5Y2)
Regnault 2014, Names used: KAO; KAO1; KAO2
Kai 2016, Protein: KAO1 (Q9AXH9) (cv. Himalaya)
Kai 2016, Names used: ent-kaurenoic acid oxidase 1 (UniProt); HvKAO1; KAO